Late phase of the HIV-1 replication cycle
The Interplay between HIV-1 Gag Binding to the Plasma Membrane and Env Incorporation. R. Elliot Murphy, et al. Viruses. 2020 May;12(5):548. PMC7291237, F1

Late phase of the HIV-1 replication cycle. During the late phase of the HIV-1 replication cycle, the newly synthesized Gag and GagPol precursor polyproteins, containing MA, CA, NC, p6 and spacer peptides [and protease (PR), reverse transcriptase (RT), and integrase (IN) for GagPol], are targeted to the PM for assembly. Gag and GagPol polyproteins are anchored to the plasma membrane via insertion of the amino-terminal myr group into the lipid bilayer and by specific interactions with PI(4,5)P2. In the meantime, through an independent pathway, the Env glycoprotein which is synthesized in the rough endoplasmic reticulum (RER), traffics to the PM via the secretory pathway to the Golgi. Env is then incorporated into the budding particle in a process mediated by the endosomal sorting complex required for transport (ESCRT). The replication cycle is concluded by the maturation step, which involves cleavage of Gag into individual domains and subsequent formation of the CA core.

Text mining of the figure suggests these Homo sapiens genes: 107966124, SP1, SP2, PC
